DHD-SDH (DHQ-SDH, EMB3004, UniProt Q9SQT8)

Organism: Arabidopsis thaliana
EC: 4.2.1.10; 1.1.1.25

Reactions catalysed:
3-Dehydroquinate => 3-dehydroshikimate + Water
3-dehydroshikimate + NADPH <=> Shikimic acid + NADP

Function:
3-dehydroquinate dehydratase-shikimate dehydrogenase (DHQ-SDH) is a bifunctional enzyme in the chloroplast that catalyzes the third and fourth chemical reactions in the shikimate pathway. The DHQ domain dehydrates 3-dehydroquinate to 3-dehydroshikimate. The SDH domain uses NADPH to reversibly reduce 3-dehydroshikimate to shikimate.